Ortholog: cilia- and flagella-associated protein 299
KEGG ortholog K25611
Symbol: CFAP299

[Functional classification]
* KEGG Orthology (KO) > Brite Hierarchies > Protein families: signaling and cellular processes > Cilium and associated proteins
* Cilium and associated proteins > Motile cilia and associated proteins > Sperm associated proteins

[Genes in model organisms]
* Homo sapiens (human): CFAP299
* Mus musculus (house mouse): Cfap299
* Drosophila melanogaster (fruit fly): CG8138
* Rattus norvegicus (rat): Cfap299
* Danio rerio (zebrafish): cfap299

[References]
* Li H et al. Cloning of a new testis-enriched gene C4orf22 and its role in cell cycle and apoptosis in mouse spermatogenic cells. Mol Biol Rep 46:2029-2038 (2019) doi:10.1007/s11033-019-04651-8
